Zelebrudomide (USAN)
KEGG drug D12858

Properties
- Formula: C39H45N9O5
- Exact mass: 719.3544
- Mol weight: 719.83

Efficacy
- Antineoplastic, Bruton's tyrosine kinase degrader

Targets
- BTK
- IKZF1/3

Pathways of the targets
- Platelet activation (hsa04611)
- B cell receptor signaling pathway (hsa04662)

Class
- Antineoplastic
- DG03350  Thalidomide derivative

Classification
- Drug groups > Antineoplastic > DG03350  Thalidomide derivative
- Target-based classification of drugs > Protein kinases > Non-receptor tyrosine kinases > TEC family > BTK
- Target-based classification of drugs > Not elsewhere classified > Genetic information processing > Transcription factor > IKZF1/3

Cross-references
- CAS: 3024312-52-2
- PubChem: 497621271
